NELFCD (Homo sapiens): relations recorded in PhosphoSitePlus

NELFCD has its phosphorylation controlled by SRC [PMID 22238675].